prostaglandin F1
Homo sapiens, Comparative Toxicogenomics Database, MeSH C100006

Interactions in context:
- PTGR1 protein results in increased metabolism of prostaglandin F1 analog (PMID 25619643)
- [Lipopolysaccharides results in increased expression of PTGS2 mRNA] which results in increased secretion of prostaglandin F1 (PMID 21913898)
